alpha-pinene (part 20 of 25)
Homo sapiens, Comparative Toxicogenomics Database, MeSH C005451

- [Acrolein co-treated with methacrylaldehyde co-treated with alpha-pinene co-treated with Ozone] results in increased expression of SLC39A9 mRNA (PMID 32699268)
- [Air Pollutants results in increased abundance of [Acrolein co-treated with methacrylaldehyde co-treated with alpha-pinene co-treated with Ozone]] which results in increased expression of SLC39A9 mRNA (PMID 32699268)
- [Acrolein co-treated with methacrylaldehyde co-treated with alpha-pinene co-treated with Ozone] results in decreased expression of SLC3A2 mRNA (PMID 32699268)
- [Air Pollutants results in increased abundance of [Acrolein co-treated with methacrylaldehyde co-treated with alpha-pinene co-treated with Ozone]] which results in decreased expression of SLC3A2 mRNA (PMID 32699268)
- [Acrolein co-treated with methacrylaldehyde co-treated with alpha-pinene co-treated with Ozone] results in increased oxidation of SLC43A3 mRNA (PMID 32699268)
- [Air Pollutants results in increased abundance of [Acrolein co-treated with methacrylaldehyde co-treated with alpha-pinene co-treated with Ozone]] which results in increased oxidation of SLC43A3 mRNA (PMID 32699268)
- [Acrolein co-treated with methacrylaldehyde co-treated with alpha-pinene co-treated with Ozone] results in increased oxidation of SLC44A1 mRNA (PMID 32699268)
- [Air Pollutants results in increased abundance of [Acrolein co-treated with methacrylaldehyde co-treated with alpha-pinene co-treated with Ozone]] which results in increased oxidation of SLC44A1 mRNA (PMID 32699268)
- [Acrolein co-treated with methacrylaldehyde co-treated with alpha-pinene co-treated with Ozone] results in decreased expression of SLC4A7 mRNA (PMID 32699268)
- [Air Pollutants results in increased abundance of [Acrolein co-treated with methacrylaldehyde co-treated with alpha-pinene co-treated with Ozone]] which results in decreased expression of SLC4A7 mRNA (PMID 32699268)
- [Acrolein co-treated with methacrylaldehyde co-treated with alpha-pinene co-treated with Ozone] affects the expression of SLC52A2 mRNA (PMID 32699268)
- [Air Pollutants results in increased abundance of [Acrolein co-treated with methacrylaldehyde co-treated with alpha-pinene co-treated with Ozone]] which affects the expression of SLC52A2 mRNA (PMID 32699268)
- [Acrolein co-treated with methacrylaldehyde co-treated with alpha-pinene co-treated with Ozone] results in increased expression of SLC67A2 mRNA (PMID 32699268)
- [Air Pollutants results in increased abundance of [Acrolein co-treated with methacrylaldehyde co-treated with alpha-pinene co-treated with Ozone]] which results in increased expression of SLC67A2 mRNA (PMID 32699268)
- [Acrolein co-treated with methacrylaldehyde co-treated with alpha-pinene co-treated with Ozone] results in increased oxidation of SLC6A6 mRNA (PMID 32699268)
- [Air Pollutants results in increased abundance of [Acrolein co-treated with methacrylaldehyde co-treated with alpha-pinene co-treated with Ozone]] which results in increased oxidation of SLC6A6 mRNA (PMID 32699268)
- [Acrolein co-treated with methacrylaldehyde co-treated with alpha-pinene co-treated with Ozone] results in decreased expression of SLC7A11 mRNA (PMID 32699268)
- [Air Pollutants results in increased abundance of [Acrolein co-treated with methacrylaldehyde co-treated with alpha-pinene co-treated with Ozone]] which results in decreased expression of SLC7A11 mRNA (PMID 32699268)
- [Acrolein co-treated with methacrylaldehyde co-treated with alpha-pinene co-treated with Ozone] results in decreased expression of and results in increased oxidation of SLC7A2 mRNA (PMID 32699268)
- [Air Pollutants results in increased abundance of [Acrolein co-treated with methacrylaldehyde co-treated with alpha-pinene co-treated with Ozone]] which results in decreased expression of and results in increased oxidation of SLC7A2 mRNA (PMID 32699268)
- [Acrolein co-treated with methacrylaldehyde co-treated with alpha-pinene co-treated with Ozone] results in increased expression of SLC9A6 mRNA (PMID 32699268)
- [Air Pollutants results in increased abundance of [Acrolein co-treated with methacrylaldehyde co-treated with alpha-pinene co-treated with Ozone]] which results in increased expression of SLC9A6 mRNA (PMID 32699268)
- [Acrolein co-treated with methacrylaldehyde co-treated with alpha-pinene co-treated with Ozone] results in increased oxidation of SLTM mRNA (PMID 32699268)
- [Air Pollutants results in increased abundance of [Acrolein co-treated with methacrylaldehyde co-treated with alpha-pinene co-treated with Ozone]] which results in increased oxidation of SLTM mRNA (PMID 32699268)
- [Acrolein co-treated with methacrylaldehyde co-treated with alpha-pinene co-treated with Ozone] results in increased expression of SLX1A-SULT1A3 mRNA (PMID 32699268)
- [Air Pollutants results in increased abundance of [Acrolein co-treated with methacrylaldehyde co-treated with alpha-pinene co-treated with Ozone]] which results in increased expression of SLX1A-SULT1A3 mRNA (PMID 32699268)
- [Acrolein co-treated with methacrylaldehyde co-treated with alpha-pinene co-treated with Ozone] results in increased expression of and results in increased oxidation of SMARCA2 mRNA (PMID 32699268)
- [Air Pollutants results in increased abundance of [Acrolein co-treated with methacrylaldehyde co-treated with alpha-pinene co-treated with Ozone]] which results in increased expression of and results in increased oxidation of SMARCA2 mRNA (PMID 32699268)
- [Acrolein co-treated with methacrylaldehyde co-treated with alpha-pinene co-treated with Ozone] results in increased oxidation of SMARCA4 mRNA (PMID 32699268)
- [Air Pollutants results in increased abundance of [Acrolein co-treated with methacrylaldehyde co-treated with alpha-pinene co-treated with Ozone]] which results in increased oxidation of SMARCA4 mRNA (PMID 32699268)
- [Acrolein co-treated with methacrylaldehyde co-treated with alpha-pinene co-treated with Ozone] results in increased oxidation of SMARCD3 mRNA (PMID 32699268)
- [Air Pollutants results in increased abundance of [Acrolein co-treated with methacrylaldehyde co-treated with alpha-pinene co-treated with Ozone]] which results in increased oxidation of SMARCD3 mRNA (PMID 32699268)
- [Acrolein co-treated with methacrylaldehyde co-treated with alpha-pinene co-treated with Ozone] results in increased expression of SMARCE1 mRNA (PMID 32699268)
- [Air Pollutants results in increased abundance of [Acrolein co-treated with methacrylaldehyde co-treated with alpha-pinene co-treated with Ozone]] which results in increased expression of SMARCE1 mRNA (PMID 32699268)
- [Acrolein co-treated with methacrylaldehyde co-treated with alpha-pinene co-treated with Ozone] results in increased oxidation of SMCHD1 mRNA (PMID 32699268)
- [Air Pollutants results in increased abundance of [Acrolein co-treated with methacrylaldehyde co-treated with alpha-pinene co-treated with Ozone]] which results in increased oxidation of SMCHD1 mRNA (PMID 32699268)
- [Acrolein co-treated with methacrylaldehyde co-treated with alpha-pinene co-treated with Ozone] results in increased expression of and results in increased oxidation of SMIM7 mRNA (PMID 32699268)
- [Air Pollutants results in increased abundance of [Acrolein co-treated with methacrylaldehyde co-treated with alpha-pinene co-treated with Ozone]] which results in increased expression of and results in increased oxidation of SMIM7 mRNA (PMID 32699268)
- [Acrolein co-treated with methacrylaldehyde co-treated with alpha-pinene co-treated with Ozone] results in increased oxidation of SMTN mRNA (PMID 32699268)
- [Air Pollutants results in increased abundance of [Acrolein co-treated with methacrylaldehyde co-treated with alpha-pinene co-treated with Ozone]] which results in increased oxidation of SMTN mRNA (PMID 32699268)
- [Acrolein co-treated with methacrylaldehyde co-treated with alpha-pinene co-treated with Ozone] results in increased oxidation of SMUG1 mRNA (PMID 32699268)
- [Air Pollutants results in increased abundance of [Acrolein co-treated with methacrylaldehyde co-treated with alpha-pinene co-treated with Ozone]] which results in increased oxidation of SMUG1 mRNA (PMID 32699268)
- [Acrolein co-treated with methacrylaldehyde co-treated with alpha-pinene co-treated with Ozone] results in increased expression of SMYD4 mRNA (PMID 32699268)
- [Air Pollutants results in increased abundance of [Acrolein co-treated with methacrylaldehyde co-treated with alpha-pinene co-treated with Ozone]] which results in increased expression of SMYD4 mRNA (PMID 32699268)
- [Acrolein co-treated with methacrylaldehyde co-treated with alpha-pinene co-treated with Ozone] results in decreased expression of SNAI1 mRNA (PMID 32699268)
- [Air Pollutants results in increased abundance of [Acrolein co-treated with methacrylaldehyde co-treated with alpha-pinene co-treated with Ozone]] which results in decreased expression of SNAI1 mRNA (PMID 32699268)
- [Acrolein co-treated with methacrylaldehyde co-treated with alpha-pinene co-treated with Ozone] affects the expression of SNAP47 mRNA (PMID 32699268)
- [Air Pollutants results in increased abundance of [Acrolein co-treated with methacrylaldehyde co-treated with alpha-pinene co-treated with Ozone]] which affects the expression of SNAP47 mRNA (PMID 32699268)
- [Acrolein co-treated with methacrylaldehyde co-treated with alpha-pinene co-treated with Ozone] results in increased expression of SNHG1 mRNA (PMID 32699268)
- [Air Pollutants results in increased abundance of [Acrolein co-treated with methacrylaldehyde co-treated with alpha-pinene co-treated with Ozone]] which results in increased expression of SNHG1 mRNA (PMID 32699268)
- [Acrolein co-treated with methacrylaldehyde co-treated with alpha-pinene co-treated with Ozone] results in increased expression of SNHG12 mRNA (PMID 32699268)
- [Air Pollutants results in increased abundance of [Acrolein co-treated with methacrylaldehyde co-treated with alpha-pinene co-treated with Ozone]] which results in increased expression of SNHG12 mRNA (PMID 32699268)
- [Acrolein co-treated with methacrylaldehyde co-treated with alpha-pinene co-treated with Ozone] results in decreased expression of SNHG16 mRNA (PMID 32699268)
- [Air Pollutants results in increased abundance of [Acrolein co-treated with methacrylaldehyde co-treated with alpha-pinene co-treated with Ozone]] which results in decreased expression of SNHG16 mRNA (PMID 32699268)
- [Acrolein co-treated with methacrylaldehyde co-treated with alpha-pinene co-treated with Ozone] results in increased oxidation of SNHG29 mRNA (PMID 32699268)
- [Air Pollutants results in increased abundance of [Acrolein co-treated with methacrylaldehyde co-treated with alpha-pinene co-treated with Ozone]] which results in increased oxidation of SNHG29 mRNA (PMID 32699268)
- [Acrolein co-treated with methacrylaldehyde co-treated with alpha-pinene co-treated with Ozone] results in increased expression of SNHG3 mRNA (PMID 32699268)
- [Air Pollutants results in increased abundance of [Acrolein co-treated with methacrylaldehyde co-treated with alpha-pinene co-treated with Ozone]] which results in increased expression of SNHG3 mRNA (PMID 32699268)
- [Acrolein co-treated with methacrylaldehyde co-treated with alpha-pinene co-treated with Ozone] results in increased expression of SNHG8 mRNA (PMID 32699268)
- [Air Pollutants results in increased abundance of [Acrolein co-treated with methacrylaldehyde co-treated with alpha-pinene co-treated with Ozone]] which results in increased expression of SNHG8 mRNA (PMID 32699268)
- [Acrolein co-treated with methacrylaldehyde co-treated with alpha-pinene co-treated with Ozone] results in increased expression of SNORA73A mRNA (PMID 32699268)
- [Air Pollutants results in increased abundance of [Acrolein co-treated with methacrylaldehyde co-treated with alpha-pinene co-treated with Ozone]] which results in increased expression of SNORA73A mRNA (PMID 32699268)
- [Acrolein co-treated with methacrylaldehyde co-treated with alpha-pinene co-treated with Ozone] results in increased expression of SNORA73B mRNA (PMID 32699268)
- [Air Pollutants results in increased abundance of [Acrolein co-treated with methacrylaldehyde co-treated with alpha-pinene co-treated with Ozone]] which results in increased expression of SNORA73B mRNA (PMID 32699268)
- [Acrolein co-treated with methacrylaldehyde co-treated with alpha-pinene co-treated with Ozone] results in increased oxidation of SNRPC mRNA (PMID 32699268)
- [Air Pollutants results in increased abundance of [Acrolein co-treated with methacrylaldehyde co-treated with alpha-pinene co-treated with Ozone]] which results in increased oxidation of SNRPC mRNA (PMID 32699268)
- [Acrolein co-treated with methacrylaldehyde co-treated with alpha-pinene co-treated with Ozone] results in increased expression of SNRPD2 mRNA (PMID 32699268)
- [Air Pollutants results in increased abundance of [Acrolein co-treated with methacrylaldehyde co-treated with alpha-pinene co-treated with Ozone]] which results in increased expression of SNRPD2 mRNA (PMID 32699268)
- [Acrolein co-treated with methacrylaldehyde co-treated with alpha-pinene co-treated with Ozone] results in increased expression of SNU13 mRNA (PMID 32699268)
- [Air Pollutants results in increased abundance of [Acrolein co-treated with methacrylaldehyde co-treated with alpha-pinene co-treated with Ozone]] which results in increased expression of SNU13 mRNA (PMID 32699268)
- [Acrolein co-treated with methacrylaldehyde co-treated with alpha-pinene co-treated with Ozone] results in increased expression of SNX18 mRNA (PMID 32699268)
- [Air Pollutants results in increased abundance of [Acrolein co-treated with methacrylaldehyde co-treated with alpha-pinene co-treated with Ozone]] which results in increased expression of SNX18 mRNA (PMID 32699268)
- [Acrolein co-treated with methacrylaldehyde co-treated with alpha-pinene co-treated with Ozone] results in decreased expression of SNX3 mRNA (PMID 32699268)
- [Air Pollutants results in increased abundance of [Acrolein co-treated with methacrylaldehyde co-treated with alpha-pinene co-treated with Ozone]] which results in decreased expression of SNX3 mRNA (PMID 32699268)
- [Acrolein co-treated with methacrylaldehyde co-treated with alpha-pinene co-treated with Ozone] results in increased oxidation of SNX4 mRNA (PMID 32699268)
- [Air Pollutants results in increased abundance of [Acrolein co-treated with methacrylaldehyde co-treated with alpha-pinene co-treated with Ozone]] which results in increased oxidation of SNX4 mRNA (PMID 32699268)
- [Acrolein co-treated with methacrylaldehyde co-treated with alpha-pinene co-treated with Ozone] results in increased expression of SNX5 mRNA (PMID 32699268)
- [Air Pollutants results in increased abundance of [Acrolein co-treated with methacrylaldehyde co-treated with alpha-pinene co-treated with Ozone]] which results in increased expression of SNX5 mRNA (PMID 32699268)
- [Acrolein co-treated with methacrylaldehyde co-treated with alpha-pinene co-treated with Ozone] results in increased expression of SNX8 mRNA (PMID 32699268)
- [Air Pollutants results in increased abundance of [Acrolein co-treated with methacrylaldehyde co-treated with alpha-pinene co-treated with Ozone]] which results in increased expression of SNX8 mRNA (PMID 32699268)
- [Acrolein co-treated with methacrylaldehyde co-treated with alpha-pinene co-treated with Ozone] results in increased oxidation of SOAT1 mRNA (PMID 32699268)
- [Air Pollutants results in increased abundance of [Acrolein co-treated with methacrylaldehyde co-treated with alpha-pinene co-treated with Ozone]] which results in increased oxidation of SOAT1 mRNA (PMID 32699268)
- [Acrolein co-treated with methacrylaldehyde co-treated with alpha-pinene co-treated with Ozone] results in increased oxidation of SOCS4 mRNA (PMID 32699268)
- [Air Pollutants results in increased abundance of [Acrolein co-treated with methacrylaldehyde co-treated with alpha-pinene co-treated with Ozone]] which results in increased oxidation of SOCS4 mRNA (PMID 32699268)
- [Acrolein co-treated with methacrylaldehyde co-treated with alpha-pinene co-treated with Ozone] results in increased oxidation of SOCS6 mRNA (PMID 32699268)
- [Air Pollutants results in increased abundance of [Acrolein co-treated with methacrylaldehyde co-treated with alpha-pinene co-treated with Ozone]] which results in increased oxidation of SOCS6 mRNA (PMID 32699268)
- [Acrolein co-treated with methacrylaldehyde co-treated with alpha-pinene co-treated with Ozone] results in decreased expression of SOD2 mRNA (PMID 32699268)
- [Air Pollutants results in increased abundance of [Acrolein co-treated with methacrylaldehyde co-treated with alpha-pinene co-treated with Ozone]] which results in decreased expression of SOD2 mRNA (PMID 32699268)
- [Acrolein co-treated with methacrylaldehyde co-treated with alpha-pinene co-treated with Ozone] results in increased expression of SORBS2 mRNA (PMID 32699268)
- [Air Pollutants results in increased abundance of [Acrolein co-treated with methacrylaldehyde co-treated with alpha-pinene co-treated with Ozone]] which results in increased expression of SORBS2 mRNA (PMID 32699268)
- [Acrolein co-treated with methacrylaldehyde co-treated with alpha-pinene co-treated with Ozone] results in decreased expression of SOWAHC mRNA (PMID 32699268)
- [Air Pollutants results in increased abundance of [Acrolein co-treated with methacrylaldehyde co-treated with alpha-pinene co-treated with Ozone]] which results in decreased expression of SOWAHC mRNA (PMID 32699268)
- [Acrolein co-treated with methacrylaldehyde co-treated with alpha-pinene co-treated with Ozone] results in increased oxidation of SPAG9 mRNA (PMID 32699268)
- [Air Pollutants results in increased abundance of [Acrolein co-treated with methacrylaldehyde co-treated with alpha-pinene co-treated with Ozone]] which results in increased oxidation of SPAG9 mRNA (PMID 32699268)
- [Acrolein co-treated with methacrylaldehyde co-treated with alpha-pinene co-treated with Ozone] results in increased oxidation of SPATA20 mRNA (PMID 32699268)
- [Air Pollutants results in increased abundance of [Acrolein co-treated with methacrylaldehyde co-treated with alpha-pinene co-treated with Ozone]] which results in increased oxidation of SPATA20 mRNA (PMID 32699268)
- [Acrolein co-treated with methacrylaldehyde co-treated with alpha-pinene co-treated with Ozone] results in increased expression of SPDYE2 mRNA (PMID 32699268)
- [Air Pollutants results in increased abundance of [Acrolein co-treated with methacrylaldehyde co-treated with alpha-pinene co-treated with Ozone]] which results in increased expression of SPDYE2 mRNA (PMID 32699268)
- [Acrolein co-treated with methacrylaldehyde co-treated with alpha-pinene co-treated with Ozone] results in decreased expression of SPG11 mRNA (PMID 32699268)
- [Air Pollutants results in increased abundance of [Acrolein co-treated with methacrylaldehyde co-treated with alpha-pinene co-treated with Ozone]] which results in decreased expression of SPG11 mRNA (PMID 32699268)
- [Acrolein co-treated with methacrylaldehyde co-treated with alpha-pinene co-treated with Ozone] affects the expression of and affects the oxidation of SPG7 mRNA (PMID 32699268)
- [Air Pollutants results in increased abundance of [Acrolein co-treated with methacrylaldehyde co-treated with alpha-pinene co-treated with Ozone]] which affects the expression of and affects the oxidation of SPG7 mRNA (PMID 32699268)
- [Acrolein co-treated with methacrylaldehyde co-treated with alpha-pinene co-treated with Ozone] results in increased oxidation of SPIDR mRNA (PMID 32699268)
- [Air Pollutants results in increased abundance of [Acrolein co-treated with methacrylaldehyde co-treated with alpha-pinene co-treated with Ozone]] which results in increased oxidation of SPIDR mRNA (PMID 32699268)
- [Acrolein co-treated with methacrylaldehyde co-treated with alpha-pinene co-treated with Ozone] results in increased oxidation of SPIN1 mRNA (PMID 32699268)
- [Air Pollutants results in increased abundance of [Acrolein co-treated with methacrylaldehyde co-treated with alpha-pinene co-treated with Ozone]] which results in increased oxidation of SPIN1 mRNA (PMID 32699268)
- [Acrolein co-treated with methacrylaldehyde co-treated with alpha-pinene co-treated with Ozone] results in increased oxidation of SPOP mRNA (PMID 32699268)
- [Air Pollutants results in increased abundance of [Acrolein co-treated with methacrylaldehyde co-treated with alpha-pinene co-treated with Ozone]] which results in increased oxidation of SPOP mRNA (PMID 32699268)
- [Acrolein co-treated with methacrylaldehyde co-treated with alpha-pinene co-treated with Ozone] results in decreased expression of SPRY4 mRNA (PMID 32699268)
- [Air Pollutants results in increased abundance of [Acrolein co-treated with methacrylaldehyde co-treated with alpha-pinene co-treated with Ozone]] which results in decreased expression of SPRY4 mRNA (PMID 32699268)
- [Acrolein co-treated with methacrylaldehyde co-treated with alpha-pinene co-treated with Ozone] results in increased oxidation of SPRYD3 mRNA (PMID 32699268)
- [Air Pollutants results in increased abundance of [Acrolein co-treated with methacrylaldehyde co-treated with alpha-pinene co-treated with Ozone]] which results in increased oxidation of SPRYD3 mRNA (PMID 32699268)
- [Acrolein co-treated with methacrylaldehyde co-treated with alpha-pinene co-treated with Ozone] results in increased oxidation of SPSB3 mRNA (PMID 32699268)
- [Air Pollutants results in increased abundance of [Acrolein co-treated with methacrylaldehyde co-treated with alpha-pinene co-treated with Ozone]] which results in increased oxidation of SPSB3 mRNA (PMID 32699268)
- [Acrolein co-treated with methacrylaldehyde co-treated with alpha-pinene co-treated with Ozone] results in increased oxidation of SPTAN1 mRNA (PMID 32699268)
- [Air Pollutants results in increased abundance of [Acrolein co-treated with methacrylaldehyde co-treated with alpha-pinene co-treated with Ozone]] which results in increased oxidation of SPTAN1 mRNA (PMID 32699268)
- [Acrolein co-treated with methacrylaldehyde co-treated with alpha-pinene co-treated with Ozone] results in decreased expression of SPTBN1 mRNA (PMID 32699268)
- [Air Pollutants results in increased abundance of [Acrolein co-treated with methacrylaldehyde co-treated with alpha-pinene co-treated with Ozone]] which results in decreased expression of SPTBN1 mRNA (PMID 32699268)
- [Acrolein co-treated with methacrylaldehyde co-treated with alpha-pinene co-treated with Ozone] results in increased expression of SPX mRNA (PMID 32699268)
- [Air Pollutants results in increased abundance of [Acrolein co-treated with methacrylaldehyde co-treated with alpha-pinene co-treated with Ozone]] which results in increased expression of SPX mRNA (PMID 32699268)
- [Acrolein co-treated with methacrylaldehyde co-treated with alpha-pinene co-treated with Ozone] results in increased expression of SQSTM1 mRNA (PMID 32699268)
- [Air Pollutants results in increased abundance of [Acrolein co-treated with methacrylaldehyde co-treated with alpha-pinene co-treated with Ozone]] which results in increased expression of SQSTM1 mRNA (PMID 32699268)
- [Acrolein co-treated with methacrylaldehyde co-treated with alpha-pinene co-treated with Ozone] results in increased oxidation of SRA1 mRNA (PMID 32699268)
- [Air Pollutants results in increased abundance of [Acrolein co-treated with methacrylaldehyde co-treated with alpha-pinene co-treated with Ozone]] which results in increased oxidation of SRA1 mRNA (PMID 32699268)
- [Acrolein co-treated with methacrylaldehyde co-treated with alpha-pinene co-treated with Ozone] results in increased oxidation of SRC mRNA (PMID 32699268)
- [Air Pollutants results in increased abundance of [Acrolein co-treated with methacrylaldehyde co-treated with alpha-pinene co-treated with Ozone]] which results in increased oxidation of SRC mRNA (PMID 32699268)
- [Acrolein co-treated with methacrylaldehyde co-treated with alpha-pinene co-treated with Ozone] results in decreased expression of SRCAP mRNA (PMID 32699268)
- [Air Pollutants results in increased abundance of [Acrolein co-treated with methacrylaldehyde co-treated with alpha-pinene co-treated with Ozone]] which results in decreased expression of SRCAP mRNA (PMID 32699268)
- [Acrolein co-treated with methacrylaldehyde co-treated with alpha-pinene co-treated with Ozone] results in increased expression of SREBF1 mRNA (PMID 32699268)
- [Air Pollutants results in increased abundance of [Acrolein co-treated with methacrylaldehyde co-treated with alpha-pinene co-treated with Ozone]] which results in increased expression of SREBF1 mRNA (PMID 32699268)
- [Acrolein co-treated with methacrylaldehyde co-treated with alpha-pinene co-treated with Ozone] results in increased expression of SREBF2 mRNA (PMID 32699268)
- [Air Pollutants results in increased abundance of [Acrolein co-treated with methacrylaldehyde co-treated with alpha-pinene co-treated with Ozone]] which results in increased expression of SREBF2 mRNA (PMID 32699268)
- [Acrolein co-treated with methacrylaldehyde co-treated with alpha-pinene co-treated with Ozone] results in decreased expression of and results in increased oxidation of SREK1 mRNA (PMID 32699268)
- [Air Pollutants results in increased abundance of [Acrolein co-treated with methacrylaldehyde co-treated with alpha-pinene co-treated with Ozone]] which results in decreased expression of and results in increased oxidation of SREK1 mRNA (PMID 32699268)
- [Acrolein co-treated with methacrylaldehyde co-treated with alpha-pinene co-treated with Ozone] results in decreased expression of SRGAP2 mRNA (PMID 32699268)
- [Air Pollutants results in increased abundance of [Acrolein co-treated with methacrylaldehyde co-treated with alpha-pinene co-treated with Ozone]] which results in decreased expression of SRGAP2 mRNA (PMID 32699268)
- [Acrolein co-treated with methacrylaldehyde co-treated with alpha-pinene co-treated with Ozone] results in decreased expression of SRGAP2C mRNA (PMID 32699268)
- [Air Pollutants results in increased abundance of [Acrolein co-treated with methacrylaldehyde co-treated with alpha-pinene co-treated with Ozone]] which results in decreased expression of SRGAP2C mRNA (PMID 32699268)
- [Acrolein co-treated with methacrylaldehyde co-treated with alpha-pinene co-treated with Ozone] results in increased oxidation of SRP72 mRNA (PMID 32699268)
- [Air Pollutants results in increased abundance of [Acrolein co-treated with methacrylaldehyde co-treated with alpha-pinene co-treated with Ozone]] which results in increased oxidation of SRP72 mRNA (PMID 32699268)
- [Acrolein co-treated with methacrylaldehyde co-treated with alpha-pinene co-treated with Ozone] results in decreased expression of and results in increased oxidation of SRPK1 mRNA (PMID 32699268)
- [Air Pollutants results in increased abundance of [Acrolein co-treated with methacrylaldehyde co-treated with alpha-pinene co-treated with Ozone]] which results in decreased expression of and results in increased oxidation of SRPK1 mRNA (PMID 32699268)
- [Acrolein co-treated with methacrylaldehyde co-treated with alpha-pinene co-treated with Ozone] results in decreased expression of and results in increased oxidation of SRRM1 mRNA (PMID 32699268)
- [Air Pollutants results in increased abundance of [Acrolein co-treated with methacrylaldehyde co-treated with alpha-pinene co-treated with Ozone]] which results in decreased expression of and results in increased oxidation of SRRM1 mRNA (PMID 32699268)
- [Acrolein co-treated with methacrylaldehyde co-treated with alpha-pinene co-treated with Ozone] results in increased oxidation of SRSF1 mRNA (PMID 32699268)
- [Air Pollutants results in increased abundance of [Acrolein co-treated with methacrylaldehyde co-treated with alpha-pinene co-treated with Ozone]] which results in increased oxidation of SRSF1 mRNA (PMID 32699268)
- [Acrolein co-treated with methacrylaldehyde co-treated with alpha-pinene co-treated with Ozone] results in increased expression of SRSF10 mRNA (PMID 32699268)
- [Air Pollutants results in increased abundance of [Acrolein co-treated with methacrylaldehyde co-treated with alpha-pinene co-treated with Ozone]] which results in increased expression of SRSF10 mRNA (PMID 32699268)
- [Acrolein co-treated with methacrylaldehyde co-treated with alpha-pinene co-treated with Ozone] results in increased expression of SRSF2 mRNA (PMID 32699268)
- [Air Pollutants results in increased abundance of [Acrolein co-treated with methacrylaldehyde co-treated with alpha-pinene co-treated with Ozone]] which results in increased expression of SRSF2 mRNA (PMID 32699268)
- [Acrolein co-treated with methacrylaldehyde co-treated with alpha-pinene co-treated with Ozone] affects the expression of SRSF5 mRNA (PMID 32699268)
- [Air Pollutants results in increased abundance of [Acrolein co-treated with methacrylaldehyde co-treated with alpha-pinene co-treated with Ozone]] which affects the expression of SRSF5 mRNA (PMID 32699268)
